Organism: Homo sapiens
Source: HPA subcellular, location

Members (51):
1. ADAMTS18, ADAMTS19, ANKRD54, ANLN, APC2, AURKB, BBS1, BCL3, CEACAM18, CENPC, CENPV, CEP55, CHMP1B, CHMP5, CPEB3, CYSRT1, DEFA5, DLGAP3, DTNBP1, FAM50B, INCENP, KATNBL1, KCNB2, KIF20B, KIF2C, KIF4A, KIF4B, LAP3, LBX2, LYRM1, MAPK4, MBD5, MED9, MERTK, NAT10, NEFL, NEXMIF, PCDHGB1, PIK3CB, PRC1, PRR16, RCOR2, RTN4RL1, SAFB, SEPTIN7, SHCBP1, ST8SIA5, TMEM125, TMEM86B, VPS4A
2. ZNF214

Category: Midbody